L-proline biosynthesis in Yersinia pestis (strain Pestoides F)

Class: Amino-acid biosynthesis

Sub-pathway: L-glutamate 5-semialdehyde from L-glutamate
Step 1 of 2: Glutamate 5-kinase, gene proB (YPDSF_2851), UniProt A4TPK1, EC 2.7.2.11
  L-glutamate + ATP = L-glutamyl 5-phosphate + ADP [RHEA:14877]
  Location: Cytoplasm
  Function: Catalyzes the transfer of a phosphate group to glutamate to form L-glutamate 5-phosphate.
  Evidence for the pathway: by sequence model
Step 2 of 2: Gamma-glutamyl phosphate reductase, gene proA (YPDSF_2850), UniProt A4TPK0, EC 1.2.1.41
  L-glutamate 5-semialdehyde + phosphate + NADP(+) = L-glutamyl 5-phosphate + NADPH + H(+) [RHEA:19541]
  Location: Cytoplasm
  Evidence for the pathway: by sequence model
